Curated chemical-gene interactions, Comparative Toxicogenomics Database
Organism: Mus musculus

The compound results in increased localization of protein:
- Ahr (PMID 10581206)

The compound results in decreased activity of protein:
- Cyp1a1 (PMID 10581206)

The compound results in increased expression of mRNA:
- Cyp1a1 (PMID 10581206)

Interactions in context:
- the compound inhibits the reaction [CYP1A1 protein results in increased metabolism of 9,10-Dimethyl-1,2-benzanthracene] (PMID 10581206)

Compound: 1-(1-propynyl)pyrene (MeSH C402363)
